Organism: Mus musculus

Ligands in cell-cell communication lists:
1. Celsr1 (Cadherin EGF LAG seven-pass G-type receptor 1): listed by NicheNet v1; predicted

Receptor: H2-Ea-ps